SynGO synapse annotation of Gabrb3
GO-CAM causal activity model. Organism: Mus musculus.
Rationale: Fig.3: "Whole cell patch-clamp recordings of synaptic currents in beta3 -/- cortical neurons." - "the weighted time constant resulting from the double-exponential fitting of the mIPSCs decay (Tw) was 2.5-fold larger in the beta3 +/_ than in beta3 -/- neurons (Fig. 3).". Experimental description: "3-subunit-deficient mice were produced at the University of Pittsburgh"

Annotated activities:
1. transmitter-gated monoatomic ion channel activity involved in regulation of postsynaptic membrane potential, enabled by Gabrb3 [knockout, patch-clamp recording: PMID 12522165]
   occurs in: GABA-ergic synapse (part of cerebral cortex) [PMID 12522165]

Gene products: Gabrb3